Reaction: 1-(2-Carboxyphenylamino)-1-deoxy-D-ribulose 5-phosphate + TrpF <-> Enzyme-ligand complex (SABIO-RK)

Thermotoga maritima: phosphoribosylanthranilate isomerase (EC 5.3.1.24), trpF (Q56320). Source: Two (betaalpha)(8)-barrel enzymes of histidine and tryptophan biosynthesis have similar reaction mechanisms and common strategies for protecting their labile substrates (PMID 12356303).
  TrpF + 1-(2-Carboxyphenylamino)-1-deoxy-D-ribulose 5-phosphate => Enzyme-ligand complex